UMP biosynthesis via salvage pathway in Escherichia coli O7:K1 (strain IAI39 / ExPEC)

Class: Pyrimidine metabolism

Sub-pathway: UMP from uracil
Step 1 of 1: Uracil phosphoribosyltransferase, gene upp (ECIAI39_2639), UniProt B7NQN7, EC 2.4.2.9
  UMP + diphosphate = 5-phospho-alpha-D-ribose 1-diphosphate + uracil [RHEA:13017]
  Cofactors: Mg(2+)
  Regulation: Allosterically activated by GTP.
  Function: Catalyzes the conversion of uracil and 5-phospho-alpha-D-ribose 1-diphosphate (PRPP) to UMP and diphosphate.
  Evidence for the pathway: by sequence model
